spiromarmycin biosynthetic gene cluster (FunBGCs FBGC00630)

Organism: Spiromastix sp. SCSIO F190
Core enzymes: NR-PKS, HR-PKS, PT (DMATS)

Genes, in cluster order
- spm7 (F190__001164; F190_:cds.g1164.t1): DMATS-type prenyltransferase Spm7
- spm8 (F190__001165; F190_:cds.g1165.t1): FAD-dependent monooxygenase Spm8
- spm9 (F190__001166; F190_:cds.g1166.t1): transcription factor Spm9
- spm10 (F190__001167; F190_:cds.g1167.t1): laccase Spm10
- spm11 (F190__001168; F190_:cds.g1168.t1): short-chain dehydrogenase/reductase Spm11
- spm12 (F190__001169; F190_:cds.g1169.t1): polyketide synthase Spm12
- spm13 (F190__001170; F190_:cds.g1170.t1): polyketide synthase Spm13
- spm14 (F190__001171; F190_:cds.g1171.t1): FAD-dependent monooxygenase Spm14
- spm15 (F190__001172; F190_:cds.g1172.t1): major facilitator superfamily transporter Spm15
- spm16 (F190__001173; F190_:cds.g1173.t1): short-chain dehydrogenase/reductase Spm16
- spm17 (F190__001174; F190_:cds.g1174.t1): cupin domain-containing protein Spm17
- spm18 (F190__001175; F190_:cds.g1175.t1): transcription factor Spm18

References: PMID 32968175, doi:10.1038/s42003-020-01239-y